A drug

Properties
- Formula: C17H25NO2
- Exact mass: 275.1885
- Mol weight: 275.39

Efficacy
- Analgesic, Opioid receptor agonist

Targets
- OPRM1

Pathways of the targets
- Neuroactive ligand-receptor interaction (hsa04080)

Interactions
- Drug interaction

Class
- Neuropsychiatric agent
- DG01564  Opioid receptor agonist
- DG01563  mu-Opioid receptor agonist
- Analgesic
- DG01984  Opioid analgesics

Name of this drug: Trimeperidine (INN)
KEGG drug D06268

Classification
- Drug groups > Neuropsychiatric agent > DG01564  Opioid receptor agonist > DG01563  mu-Opioid receptor agonist
- Drug groups > Analgesic > DG01984  Opioid analgesics
- Target-based classification of drugs > G Protein-coupled receptors > Rhodopsin family > Opioid > OPRM1
- Narcotics and psychotropics in Japan [br08308.html] > Narcotics by Control Act Article 2 Table 1 (76 substances)

Comment
- Meperidine derivative

Cross-references
- CAS: 64-39-1
- PubChem: 47207926
- LigandBox: D06268
- NIKKAJI: J4.835F
